Regulator: NgBR/DHDDS complex
Type: complex
Organism: Homo sapiens
Identifier: SIGNOR-C728
Members: DHDDS, NUS1

Targets:
NgBR/DHDDS complex (complex) up-regulates Protein_glycosylation (phenotype) (indirect). PMID 32817466